MNXR203535: reaction in the MetaNetX namespace

Reaction: reduced [NADPH--hemoprotein reductase] + (E)-4-coumarate + O2 = oxidized [NADPH--hemoprotein reductase] + (E)-caffeate + H2O
Not balanced or not checked.

The same reaction in each source database:
- Rhea 82259: (E)-4-coumarate + reduced [NADPH--hemoprotein reductase] + O2 = (E)-caffeate + oxidized [NADPH--hemoprotein reductase] + H2O + H(+)
